MNXR114866: reaction in the MetaNetX namespace

Reaction: (5aS)-5,5a-dihydrophenazine-1,6-dicarboxylate = 5,10-dihydrophenazine-1,6-dicarboxylate
Mass and charge balanced.
Compounds:
- (5aS)-5,5a-dihydrophenazine-1,6-dicarboxylate (MNXM162447; chebi:131978), C14H8N2O4, charge -2, SMILES O=C([O-])C1=CC=CC2=NC3=C(C(=O)[O-])C=CC=C3N[C@@H]12
- 5,10-dihydrophenazine-1,6-dicarboxylate (MNXM9385; chebi:131979), C14H8N2O4, charge -2, SMILES O=C([O-])C1=CC=CC2=C1NC1=CC=CC(C(=O)[O-])=C1N2

The same reaction in each source database:
- KEGG R11574: (5aS)-5,5a-Dihydrophenazine-1,6-dicarboxylate <=> 5,10-Dihydrophenazine-1,6-dicarboxylate
- MetaCyc RXN-12020: (5aS)-5,5a-dihydrophenazine-1,6-dicarboxylate <=> 5,10-dihydrophenazine-1,6-dicarboxylate
- Rhea 49896: (5aS)-5,5a-dihydrophenazine-1,6-dicarboxylate = 5,10-dihydrophenazine-1,6-dicarboxylate
- ModelSEED rxn47950: (5aS)-5,5a-dihydrophenazine-1,6-dicarboxylate = (1R)-1,2,10,10a-tetrahydrophenazine-1-carboxylate
